tyrosine biosynthesis
Organism: Saccharomyces cerevisiae S288C
Type: Gene Ontology causal activity model
Gene products: ARO7, ARO8, ARO9, TYR1

Steps, upstream to downstream:
1. chorismate mutase activity, enabled by ARO7 [automatically integrated combinatorial: GO_REF:0000123]
   chorismate(2-) => (1s,4s)-prephenate(2-) [GO_REF:0000123]
   occurs in: cytosol [GO_REF:0000123]
   part of: L-tyrosine biosynthetic process [GO_REF:0000123]
   provides input for step 2 (TYR1 prephenate dehydrogenase (NADP+) activity) [automatically integrated combinatorial: GO_REF:0000123]
2. prephenate dehydrogenase (NADP+) activity, enabled by TYR1 [automatically integrated combinatorial: GO_REF:0000123]
   (1s,4s)-prephenate(2-) + NADP(3-) => carbon dioxide + 3-(4-hydroxyphenyl)pyruvate + NADPH(4-) [GO_REF:0000123]
   occurs in: cytosol [GO_REF:0000123]
   part of: L-tyrosine biosynthetic process [GO_REF:0000123]
   provides input for step 4 (ARO9 aromatic-amino-acid:2-oxoglutarate transaminase activity) [automatically integrated combinatorial: GO_REF:0000123]; step 3 (ARO8 aromatic-amino-acid:2-oxoglutarate transaminase activity) [automatically integrated combinatorial: GO_REF:0000123]
3. aromatic-amino-acid:2-oxoglutarate transaminase activity, enabled by ARO8 [automatically integrated combinatorial: GO_REF:0000123]
   3-(4-hydroxyphenyl)pyruvate + L-glutamate(1-) => L-tyrosine zwitterion + 2-oxoglutarate(2-) [GO_REF:0000123]
   occurs in: cytosol [GO_REF:0000123]
   part of: L-tyrosine biosynthetic process [GO_REF:0000123]
4. aromatic-amino-acid:2-oxoglutarate transaminase activity, enabled by ARO9 [automatically integrated combinatorial: GO_REF:0000123]
   3-(4-hydroxyphenyl)pyruvate + L-alanine zwitterion => pyruvate + L-tyrosine zwitterion [GO_REF:0000123]
   occurs in: cytosol [GO_REF:0000123]
   part of: L-tyrosine biosynthetic process [GO_REF:0000123]